Causal activity model. Organism: Mus musculus.

1. activity of n-TUtca2 [mutant phenotype: PMID 20805887]
   occurs in: epidermal cell [PMID 20805887]
   is causally upstream of or within hair follicle morphogenesis [mutant phenotype: PMID 20805887]

2. activity of n-TUtca2 [mutant phenotype: PMID 20805887]
   is causally upstream of or within epidermis development [mutant phenotype: PMID 20805887]

3. activity of n-TUtca2 [mutant phenotype: PMID 20805887]
   is causally upstream of or within determination of adult lifespan [mutant phenotype: PMID 20805887]

4. activity of n-TUtca2 [mutant phenotype: PMID 20805887]
   is causally upstream of or within multicellular organism growth [mutant phenotype: PMID 20805887]

5. activity of n-TUtca2 [mutant phenotype: PMID 20805887]
   is causally upstream of or within skin development [mutant phenotype: PMID 20805887]

6. activity of n-TUtca2 [mutant phenotype: PMID 20805887]
   is causally upstream of or within keratinocyte differentiation [mutant phenotype: PMID 20805887]

Gene products: n-TUtca2

Model: n-TUtca2 mouse PMID:20805887